MNXR115822: deoxycytidylate C-methyltransferase

Reaction: a 7,8-dihydrofolate + 5-methyldeoxycytidine 5'-phosphate = a 5,10-methylenetetrahydrofolate + dCMP
Not balanced or not checked.
Compounds:
- a 7,8-dihydrofolate (MNXM1101092; metacycM:DIHYDROFOLATE-GLU-N), C19H19N7O5*, charge -1, SMILES [*]C(=O)CC[C@H](NC(=O)C1=CC=C(NCC2=NC3=C(N=C(N)NC3=O)NC2)C=C1)C(=O)[O-]
- 5-methyldeoxycytidine 5'-phosphate (MNXM2315; chebi:57886), C10H14N3O7P, charge -2, SMILES CC1=CN([C@H]2C[C@H](O)[C@@H](COP(=O)([O-])[O-])O2)C(=O)N=C1N
- a 5,10-methylenetetrahydrofolate (MNXM162297; metacycM:METHYLENE-THF-GLU-N), C20H21N7O5*, charge -1, SMILES [*]C(=O)CC[C@H](NC(=O)C1=CC=C(N2C[C@H]3CNC4=C(C(=O)NC(N)=N4)N3C2)C=C1)C(=O)[O-]
- dCMP (MNXM266; chebi:57566), C9H12N3O7P, charge -2, SMILES NC1=NC(=O)N([C@H]2C[C@H](O)[C@@H](COP(=O)([O-])[O-])O2)C=C1
EC numbers: 2.1.1.54 (deoxycytidylate C-methyltransferase)

The same reaction in each source database:
- MetaCyc DEOXYCYTIDYLATE-C-METHYLTRANSFERASE-RXN: a 5,10-methylenetetrahydrofolate + dCMP = a 7,8-dihydrofolate + 2'-deoxy-5-methylcytidylate
- ModelSEED rxn47912: dCMP + METHYLENE-THF-GLU-N = Deoxy-5-methylcytidylate + DIHYDROFOLATE-GLU-N
